Nfkbiz mouse PMID:27129283
Organism: Mus musculus
Type: Gene Ontology causal activity model

Activities:
1. activity of Nfkbiz [PMID 27129283]
   occurs in: macrophage [PMID 27129283]
   part of: gene expression (input Il10) [PMID 27129283]
2. activity of Nfkbiz [PMID 27129283]
   occurs in: macrophage [PMID 27129283]
   part of: cellular response to lipopolysaccharide [PMID 27129283]
3. activity of Nfkbiz [PMID 27129283]
   occurs in: macrophage [PMID 27129283]
   part of: mRNA transcription by RNA polymerase II (input Il10) [PMID 27129283]
4. activity of Nfkbiz [PMID 27129283]
   occurs in: macrophage [PMID 27129283]
   part of: interleukin-10 production [PMID 27129283]
5. activity of Nfkbiz [PMID 27129283]
   part of: positive regulation of transcription by RNA polymerase II (input Il10) [PMID 27129283]
6. activity of Nfkbiz [PMID 27129283]
   part of: chromatin remodeling [PMID 27129283]
Other statements:
- Il10
- Nfkbiz
- chromatin remodeling
- mRNA transcription by RNA polymerase II
- macrophage
- molecular_function

Gene products: Il10, Nfkbiz